# growth factor
Organism: Homo sapiens
Source: iTALK, functional category of intercellular communication
Parent category: ligand

Members (46):
1. CCN2, EGF, EGFL8, FGF1, FGF10, FGF11, FGF12, FGF13, FGF14, FGF16, FGF17, FGF18, FGF19, FGF2, FGF20, FGF21, FGF22, FGF23, FGF3, FGF4, FGF5, FGF6, FGF7, FGF8, FGF9, HBEGF, HGF, IGF1, IGF2, IGFL1, IGFL2, IGFL3, NGF, PDGFA, PDGFB, PDGFC, PDGFD, PGF, TGFA, TGFB1, TGFB2, TGFB3, VEGFA, VEGFB, VEGFC, VEGFD